TRIB3 (tribbles homolog 3 (Drosophila))
Signalling relations curated in SPIKE. Organism: Homo sapiens.

Member of: PKB regulator [cytosol] (family)
Upstream: ELAVL1 activates (+) TRIB3 by mrna stability [Rzymski 2008, PMID 18408768]
Interacts with: KAT5 (IP) [PMID 16169070]; SETDB1 (IP) [PMID 16169070]; EEF1G (IP) [PMID 16169070]; GDF9 (IP) [PMID 16169070]; COPS6 (IP) [PMID 16169070]; ATF5 (Y2H) [PMID 12743605, 17145710]; ATF4 (Y2H) [PMID 17145710]; BCL6 (Y2H) [PMID 17145710]; MAP2K1 (Y2H) [PMID 15299019, 17145710]; GIT1 (IP) [PMID 16169070]; MAP2K7 (Y2H) [PMID 15299019, 17145710]; ATF2 (Y2H) [PMID 12743605]